Organism: Homo sapiens

Subunits:
5-hydroxytryptamine receptor 1A (HTR1A, UniProt P08908). This is one of the several different receptors for 5- hydroxytryptamine (serotonin), a biogenic hormone that functions as a neurotransmitter, a hormone, and a mitogen. The activity of this receptor is mediated by G proteins that inhibit adenylate cyclase activity
5-hydroxytryptamine receptor 1D (HTR1D, UniProt P28221). This is one of the several different receptors for 5- hydroxytryptamine (serotonin), a biogenic hormone that functions as a neurotransmitter, a hormone, and a mitogen. The activity of this receptor is mediated by G proteins that inhibit adenylate cyclase activity

Enzyme or complex: HTR1A-HTR1D complex